A KEGG ortholog group

[Functional classification]
* KEGG Orthology (KO) > Brite Hierarchies > Protein families: genetic information processing > Chromosome and associated proteins
* Chromosome and associated proteins > Eukaryotic type > Centrosome formation proteins > Centriole proteins

The ortholog described above: spindle assembly abnormal protein 5
KEGG ortholog K16486
Symbol: SAS-5

[Genes in model organisms]
* Caenorhabditis elegans (nematode): sas-5

[References]
* Delattre M et al. Centriolar SAS-5 is required for centrosome duplication in C. elegans. Nat Cell Biol 6:656-64 (2004) PMID:15232593
